Ligand: Mip
Organism: Drosophila melanogaster
Protein name: Allatostatins MIP

Receptors in cell-cell communication lists:
- SPR (Sex peptide receptor): listed by FlyPhoneDB, FlyPhoneDB2; other; high rank; annotation